Chorismate biosynthesis in Chlamydia muridarum (strain MoPn / Nigg)

Class: Metabolic intermediate biosynthesis

Sub-pathway: chorismate from D-erythrose 4-phosphate and phosphoenolpyruvate
Step 2 of 7: 3-dehydroquinate synthase, gene aroB (TC_0648), UniProt Q9PK25, EC 4.2.3.4
  7-phospho-2-dehydro-3-deoxy-D-arabino-heptonate = 3-dehydroquinate + phosphate [RHEA:21968]
  Cofactors: NAD(+), Co(2+), Zn(2+)
  Location: Cytoplasm
  Function: Catalyzes the conversion of 3-deoxy-D-arabino-heptulosonate 7-phosphate (DAHP) to dehydroquinate (DHQ).
  Evidence for the pathway: by similarity
Step 3 of 7: Shikimate biosynthesis protein AroDE, gene aroE (TC_0649), UniProt P56961, EC 4.2.1.10, 1.1.1.25
  3-dehydroquinate = 3-dehydroshikimate + H2O [RHEA:21096]
  shikimate + NADP(+) = 3-dehydroshikimate + NADPH + H(+) [RHEA:17737]
  Function: Bifunctional enzyme that catalyzes two sequential steps of the aromatic amino acids biosynthetic pathway. In the first reaction, the AroD domain catalyzes the cis-dehydration of 3-dehydroquinate (DHQ) and introduces the first double bond of the aromatic ring to yield 3-dehydroshikimate; in the second reaction, the AroE domain catalyzes the reversible NADPH linked reduction of 3-dehydroshikimate (DHSA) to yield shikimate (SA).
  Evidence for the pathway: by similarity
Step 4 of 7: Shikimate biosynthesis protein AroDE, gene aroE (TC_0649), UniProt P56961, EC 4.2.1.10, 1.1.1.25
  3-dehydroquinate = 3-dehydroshikimate + H2O [RHEA:21096]
  shikimate + NADP(+) = 3-dehydroshikimate + NADPH + H(+) [RHEA:17737]
  Evidence for the pathway: by similarity
Step 5 of 7: Shikimate kinase, gene aroK (TC_0646), UniProt Q9PK27, EC 2.7.1.71
  shikimate + ATP = 3-phosphoshikimate + ADP + H(+) [RHEA:13121]
  Cofactors: Mg(2+)
  Location: Cytoplasm
  Function: Catalyzes the specific phosphorylation of the 3-hydroxyl group of shikimic acid using ATP as a cosubstrate.
  Evidence for the pathway: by sequence model
Step 6 of 7: 3-phosphoshikimate 1-carboxyvinyltransferase, gene aroA (TC_0645), UniProt Q9PK28, EC 2.5.1.19
  3-phosphoshikimate + phosphoenolpyruvate => 5-O-(1-carboxyvinyl)-3-phosphoshikimate + phosphate [RHEA:21256]
  Location: Cytoplasm
  Evidence for the pathway: by sequence model
Step 7 of 7: Chorismate synthase, gene aroC (TC_0647), UniProt Q9PK26, EC 4.2.3.5
  5-O-(1-carboxyvinyl)-3-phosphoshikimate = chorismate + phosphate [RHEA:21020]
  Cofactors: FMNH2
  Function: Catalyzes the anti-1,4-elimination of the C-3 phosphate and the C-6 proR hydrogen from 5-enolpyruvylshikimate-3-phosphate (EPSP) to yield chorismate, which is the branch point compound that serves as the starting substrate for the three terminal pathways of aromatic amino acid biosynthesis. This reaction introduces a second double bond into the aromatic ring system.
  Evidence for the pathway: by sequence model
